# 3',5'-Cyclic GMP
KEGG compound C00942
Also called: Guanosine 3',5'-cyclic monophosphate; Guanosine 3',5'-cyclic phosphate; Cyclic GMP; cGMP

Properties:
* Formula: C10H12N5O7P
* Exact mass: 345.0474
* Mol weight: 345.21

Reactions:
* GTP <=> 3',5'-Cyclic GMP + Diphosphate (R00434, EC 4.6.1.1, 4.6.1.2)
* 3',5'-Cyclic GMP + H2O <=> GMP (R01234, EC 3.1.4.17, 3.1.4.35)

Pathways:
* Purine metabolism (map00230)
* Metabolic pathways (map01100)
* cGMP-PKG signaling pathway (map04022)
* Plant hormone signal transduction (map04075)
* Hormone signaling (map04081)
* Vascular smooth muscle contraction (map04270)
* Gap junction (map04540)
* Platelet activation (map04611)
* Circadian entrainment (map04713)
* Thermogenesis (map04714)
* Long-term depression (map04730)
* Olfactory transduction (map04740)
* Phototransduction (map04744)
* Oxytocin signaling pathway (map04921)
* Regulation of lipolysis in adipocytes (map04923)
* Renin secretion (map04924)
* Aldosterone synthesis and secretion (map04925)
* Salivary secretion (map04970)
* Bile secretion (map04976)

Networks:
* Hormone/cytokine signaling (nt06325)

Classification:
* Compounds with biological roles > Nucleic acids > Cyclic nucleotides > 3',5'-Cyclic nuclcleotides

Cross-references:
* CAS: 7665-99-8
* PubChem: 4194
* ChEBI: 16356
* KNApSAcK: C00019673
* PDB-CCD: 35G[PDBj] PCG[PDBj]
* J-GLOBAL: J8.958C
